EC 2.4.3.3: alpha-N-acetylgalactosaminide alpha-2,6-sialyltransferase (BRENDA) (part 1 of 2)
KEGG pathways: Mucin type O-glycan biosynthesis

Protein in Homo sapiens: ST6GALNAC2 (Q9UJ37) (STM, i.e. hST6GalNAc-II) [Sotiropoulou 2002]; ST6GALNAC1 (Q9NSC7) (hST6GalNAc-I) [Julien 2001]; ST6GalNAc-I [Marcos 2003]; isoforms ST6GalNAc-I and ST6GalNAc-II, recombinant enzymes [Marcos 2004]; studied in [Julien 2006, Chinoy 2019]; A0A024R8M1 [Stuchlova Horynova 2015]
Natural substrates and products in Homo sapiens: CMP-N-acetylneuraminate + glycano-1,3-(N-acetyl-alpha-D-galactosaminyl)-glycoprotein -> CMP + glycano-(2,6-alpha-N-acetylneuraminyl)-(N-acetyl-D-galactosaminyl)-glycoprotein (STM catalyzes the synthesis of O-glycans, SIATL1 gene encoding STM is widely expressed in normal human tissues, as well as in normal breast and prostate epithelial cells, but significantly down-regulated or absent in corresponding tumor cell lines) [Sotiropoulou 2002]; CMP-N-acetylneuraminate + glycano-1,3-(N-acetyl-alpha-D-galactosaminyl)-glycoprotein -> CMP + glycano-(2,6-alpha-N-acetylneuraminyl)-(N-acetyl-D-galactosaminyl)-glycoprotein (hST6GalNAc-I catalyzes the key step in the biosynthesis of Sialyl-Tn antigen, Neu5Acalpha(2-6)GalNAcalpha1-O-Ser/Thr) [Julien 2001]; CMP-N-acetylneuraminate + glycano-1,3-(N-acetyl-alpha-D-galactosaminyl)-glycoprotein -> CMP + glycano-(2,6-alpha-N-acetylneuraminyl)-(N-acetyl-D-galactosaminyl)-glycoprotein (ST6GalNAc-I is responsible for the synthesis of Sialyl-Tn antigen, Neu5Acalpha(2-6)GalNAc, synthesis of Sialyl-Tn structures in mucin O-glycosylation stops further processing and elongation of the carbohydrate chain) [Marcos 2003]; CMP-N-acetylneuraminate + protein MUC1-MFP6 -> ? (recombinant protein substrate expressed in MDA-MB-231 breast cancer cells, glycoprofiling, overview) [Julien 2006]; the enzyme participates in the core O-glycan biosynthesis, overview [Julien 2006]; the enzyme can sialylate GalNAc of galactose-deficient immunoglobulin A1 [Stuchlova Horynova 2015]; CMP-N-acetylneuraminate + glycano-(1->3)-(N-acetyl-alpha-D-galactosaminyl)-glycoprotein -> CMP + glycano-[(2->6)-alpha-N-acetylneuraminyl]-(N-acetyl-D-galactosaminyl)-glycoprotein [Chinoy 2019]
Substrates and products in Homo sapiens: CMP-N-acetylneuraminate + asialo-fetuin -> CMP + fetuin (STM, i.e. hST6GalNAc-II, more effective than native fetuin) [Sotiropoulou 2002]; CMP-N-acetylneuraminate + native fetuin -> ? (STM, i.e. hST6GalNAc-II, 83% as effective as asialo-fetuin) [Sotiropoulou 2002]; CMP-N-acetylneuraminate + R-1,3-(N-acetyl-alpha-D-galactosaminyl)-glycoprotein -> CMP + R-(2,6-alpha-N-acetylneuraminyl)-(N-acetyl-D-galactosaminyl)-glycoprotein (acceptor substrate specificity) [Sotiropoulou 2002]; CMP-N-acetylneuraminate + R-1,3-(N-acetyl-alpha-D-galactosaminyl)-glycoprotein -> CMP + R-(2,6-alpha-N-acetylneuraminyl)-(N-acetyl-D-galactosaminyl)-glycoprotein (asialo-fetuin) [Sotiropoulou 2002]; CMP-N-acetylneuraminate + R-1,3-(N-acetyl-alpha-D-galactosaminyl)-glycoprotein -> CMP + R-(2,6-alpha-N-acetylneuraminyl)-(N-acetyl-D-galactosaminyl)-glycoprotein (Galbeta(1-3)GalNAc-O-Ser/Thr or Neu5Acalpha(2-3)Galbeta(1-3)GalNAc-O-Ser/Thr acceptor specificity) [Sotiropoulou 2002]; CMP-N-acetylneuraminate + R-1,3-(N-acetyl-alpha-D-galactosaminyl)-glycoprotein -> CMP + R-(2,6-alpha-N-acetylneuraminyl)-(N-acetyl-D-galactosaminyl)-glycoprotein (native fetuin) [Sotiropoulou 2002]; STM contains 2 catalytic domains, the L-sialylmotif, aa 148-194, and S-sialylmotif, aa 303-324, no acceptors: asialo-BSM, alpha1 acid glycoprotein, glycosphingolipids [Sotiropoulou 2002]; CMP-N-acetylneuraminate + GTTPSPVPT[GalNAc]TSTTSAP -> CMP + GTTPSPVPT[Neu5Acalpha(2-6)GalNAc]TSTTSAP (hexadecaglycopeptide acceptor, corresponding to the MUC5AC tandem repeat sequence substituted by a GalNAc residue on Thr-9, hST6GalNAc-I) [Julien 2001]; CMP-N-acetylneuraminate + R-1,3-(N-acetyl-alpha-D-galactosaminyl)-glycoprotein -> CMP + R-(2,6-alpha-N-acetylneuraminyl)-(N-acetyl-D-galactosaminyl)-glycoprotein (hST6GalNAc-I transfers a sialic acid residue in alpha2,6-linkage to GalNAc-O-Ser/Thr, substrate specificity of hST6GalNAc-I and -II) [Julien 2001]; CMP-N-acetylneuraminate + R-1,3-(N-acetyl-alpha-D-galactosaminyl)-glycoprotein -> CMP + R-(2,6-alpha-N-acetylneuraminyl)-(N-acetyl-D-galactosaminyl)-glycoprotein [Marcos 2003]; CMP-Neu5Ac + asialofetuin -> CMP + ? [Marcos 2004]; CMP-Neu5Ac + fetuin -> CMP + ? (isoform ST6GalNAc-I, 84% of reactivity with asialofetuin, isoform ST6GalNAc-II, 88% of reactivity with asialofetuin) [Marcos 2004]; CMP-Neu5Ac + HIV 120gp (17-mer) -> CMP + ? (isoform ST6GalNAc-I, 34% of reactivity with asialofetuin, isoform ST6GalNAc-II, 38% of reactivity with asialofetuin) [Marcos 2004]
Substrates and products in Homo sapiens: CMP-Neu5Ac + HIV 120gp (21-mer) -> CMP + ? (isoform ST6GalNAc-I, 62% of reactivity with asialofetuin, isoform ST6GalNAc-II, 58% of reactivity with asialofetuin) [Marcos 2004]; enzyme transfers sialic acid to O-linked oligosaccharide of glycoprotein, isoform ST6GalNAc-I prefers sialyl Tn antigen, i.e. Neu5Acalpha2-6GalNAc-O-Ser/Thr, isoform ST6GalNAc-II prefers T antigen as substrate [Marcos 2004]; CMP-N-acetylneuraminate + protein MUC1-MFP6 -> ? (recombinant protein substrate, glycoprofiling, overview) [Julien 2006]; the enzyme transfers a sialic acid residue in alpha-2,6-linkage to the GalNAcalpha1-O-Ser/Thr structure [Julien 2006]; CMP-N-acetylneuraminate + VPSTPPTPSPSTPPTPSPSCCHPR-GalNAc -> CMP + ? [Stuchlova Horynova 2015]; CMP-N-acetyl-beta-neuraminate + asialofetuin -> CMP + fetuin [Chinoy 2019]; CMP-N-acetyl-beta-neuraminate + N-acetyllactosamin-butyl -> CMP + ? [Chinoy 2019]; cytidine-5'-yl-5-(acetamido)-9-(3-[4-chloro-1,2,3-oxadiazol-3-ium-5-olate]benzamido)-3,5,9-trideoxy-beta-D-glycero-D-galacto-non-2-ulopyranosid-2''-yl phosphate + asialofetuin -> CMP + ? (CMP-Neu9NSydCl) [Chinoy 2019]; cytidine-5'-yl-5-(acetamido)-9-(3-[4-chloro-1,2,3-oxadiazol-3-ium-5-olate]benzamido)-3,5,9-trideoxy-beta-D-glycero-D-galacto-non-2-ulopyranosid-2''-yl phosphate + butyl beta-N-acetyllactosaminide -> CMP + ? (CMP-Neu9NSydCl) [Chinoy 2019]; cytidine-5'-yl-5-(acetamido)-9-azido-3,5,9-trideoxy-beta-D-glycero-D-galacto-non-2-ulopyranosid-2''-yl phosphate + asialofetuin -> CMP + ? (CMP-Neu9Az) [Chinoy 2019]; cytidine-5'-yl-5-(acetamido)-9-azido-3,5,9-trideoxy-beta-D-glycero-D-galacto-non-2-ulopyranosid-2''-yl phosphate + N-acetyllactosamin-butyl -> CMP + ? (CMP-Neu9Az) [Chinoy 2019]; no activity with cytidine-5'-yl-5-(3-[4-Chloro-1,2,3-oxadiazol-3-ium-5-olate]benzamido)-3,5-dideoxy-beta-D-glycero-D-galacto-non-2-ulopyranosid-2''-yl phosphate (CMP-Neu5SydCl) [Chinoy 2019]
KM in Homo sapiens: 0.086 mM for cytidine-5'-yl-5-(acetamido)-9-(3-[4-chloro-1,2,3-oxadiazol-3-ium-5-olate]benzamido)-3,5,9-trideoxy-beta-D-glycero-D-galacto-non-2-ulopyranosid-2''-yl phosphate (pH and temperature not specified in the publication) [Chinoy 2019]; 0.119 mM for CMP-N-acetyl-beta-neuraminate (pH and temperature not specified in the publication) [Chinoy 2019]; 0.385 mM for cytidine-5'-yl-5-(acetamido)-9-azido-3,5,9-trideoxy-beta-D-glycero-D-galacto-non-2-ulopyranosid-2''-yl phosphate (pH and temperature not specified in the publication) [Chinoy 2019]
kcat in Homo sapiens: 0.0167 s-1 for cytidine-5'-yl-5-(acetamido)-9-(3-[4-chloro-1,2,3-oxadiazol-3-ium-5-olate]benzamido)-3,5,9-trideoxy-beta-D-glycero-D-galacto-non-2-ulopyranosid-2''-yl phosphate (pH and temperature not specified in the publication) [Chinoy 2019]; 0.183 s-1 for CMP-N-acetyl-beta-neuraminate (pH and temperature not specified in the publication) [Chinoy 2019]; 0.3 s-1 for cytidine-5'-yl-5-(acetamido)-9-azido-3,5,9-trideoxy-beta-D-glycero-D-galacto-non-2-ulopyranosid-2''-yl phosphate (pH and temperature not specified in the publication) [Chinoy 2019]
kcat/KM in Homo sapiens: 0.78 mM-1 s-1 for cytidine-5'-yl-5-(acetamido)-9-azido-3,5,9-trideoxy-beta-D-glycero-D-galacto-non-2-ulopyranosid-2''-yl phosphate (pH and temperature not specified in the publication) [Chinoy 2019]; 1.53 mM-1 s-1 for CMP-N-acetyl-beta-neuraminate (pH and temperature not specified in the publication) [Chinoy 2019]; 1.93 mM-1 s-1 for cytidine-5'-yl-5-(acetamido)-9-(3-[4-chloro-1,2,3-oxadiazol-3-ium-5-olate]benzamido)-3,5,9-trideoxy-beta-D-glycero-D-galacto-non-2-ulopyranosid-2''-yl phosphate (pH and temperature not specified in the publication) [Chinoy 2019]
Localisation in Homo sapiens: soluble [Marcos 2004]
Source tissue in Homo sapiens: mammary epithelium (normal human mammary epithelial cell strains 70N, 76N and 81N, STM RNA expression is highest in 76N, followed by 81N and 70N) [Sotiropoulou 2002]; STM tissue distribution, SIATL1 gene encoding STM is widely expressed in normal human tissues, as well as in normal breast and prostate epithelial cells, but significantly down-regulated or absent in corresponding tumor cell lines, STM gene is down-regulated in T-47D, BT-474 and MDA-MB-435 breast tumor cell lines as compared to normal mammary epithelial cell strains, only RNA traces in other tumor cell lines tested, e.g. MDA-231, MDA-468 and MCF-7, only MDA-MB-361 metastatic tumor cell line expresses STM mRNA levels as high as in 76N [Sotiropoulou 2002]; HT-29-MTX cell (colon cancer cells, hST6GalNAc-I) [Julien 2001]; no expression of hST6GalNAc-I in MDA-MB-231, BT-20, MCF-7 and T47-D cells [Julien 2001]; K-562 cell (hematopoietic cell line, high ST6GalNAc-I expression) [Marcos 2003]; low expression of ST6GalNAc-I in gastric carcinoma cell lines MKN45, KATO-III, GP202 and GP220, correlating with very low or absent detection of the Sialyl-Tn antigen [Marcos 2003]; U2-OS cell [Chinoy 2019]
Post-translational modification in Homo sapiens: amino acid sequence of STM has a potential site for casein kinase II phosphorylation and 3 consensus motifs for N-glycosylation at positions Asn-85, Asn-130 and Asn-161 [Sotiropoulou 2002]; no proteolytic cleavage at N-terminus of both isoform ST6GalNAc-I and ST6GalNAc-II [Marcos 2004]
Subunits in Homo sapiens: x * 42000, predicted from the amino acid sequence [Sotiropoulou 2002]; x * 65000, isoform ST6GalNAc-I, x * 39000, isoform ST6GalNAc-II, SDS-PAGE [Marcos 2004]; x * 54000, SDS-PAGE [Stuchlova Horynova 2015]
Molecular weight in Homo sapiens: 42000 Da (x * 42000, predicted from the amino acid sequence) [Sotiropoulou 2002]; 39000 Da (x * 65000, isoform ST6GalNAc-I, x * 39000, isoform ST6GalNAc-II, SDS-PAGE) [Marcos 2004]; 65000 Da (x * 65000, isoform ST6GalNAc-I, x * 39000, isoform ST6GalNAc-II, SDS-PAGE) [Marcos 2004]; 54000 Da (x * 54000, SDS-PAGE) [Stuchlova Horynova 2015]
Temperature optimum in Homo sapiens: 37 °C (assay at) [Sotiropoulou 2002, Julien 2001]
Cloning in Homo sapiens: SIATL1 gene encoding STM is mapped to the long arm of chromosome 17 at q23-qter, full-length cDNA from normal human mammary epithelial cell strain 76N is cloned, sequenced and encodes a protein of 374 amino acids, expression in COS-7 cells [Sotiropoulou 2002]; cDNA encoding the full-length hST6GalNAc-I from HT-29-MTX cells is cloned, stable transfection of MDA-MB-231 breast cancer cells expressing enzyme induces the expression of sialyl-Tn antigen at the cell surface associated with morphological changes, decreased growth and increased migration of the cells [Julien 2001]; stable transfection of the breast cancer cell line MDA-MB-231 with ST6GalNAc I cDNA induces sialyl-Tn antigen expression, modifications of the O-glycosylation pattern of a MUC1-related recombinant protein secreted by MDA-MB-231 sialyl-Tn positive cells occurs, sialyl-Tn expression and concomitant changes in the overall O-glycan profiles induce a decrease of adhesion and an increase of migration of MDA-MB-231, overview [Julien 2006]; expressed in HEK-293 cells [Stuchlova Horynova 2015]
Purification in Homo sapiens: Ni-NTA agarose column chromatography [Stuchlova Horynova 2015]
Names used in Homo sapiens: STM (i.e. human ST6GalNAc-II) [Sotiropoulou 2002]; CMP-Neu5Ac: RGalNAcalpha1-O-Ser/Thralpha2,6-sialyltransferase [Julien 2006]; CMPNeu5Ac:GalNAalpha2,6-sialyltransferase [Julien 2006]; ST6GalNAc I [Julien 2006]; alpha2,6-sialyltransferase II [Stuchlova Horynova 2015]; ST6GalNAc-II [Stuchlova Horynova 2015]; ST6Gal-I [Chinoy 2019]

Protein in Sus scrofa: studied in [Sadler 1979a, Sherblom 1983, Higa 1985, Sadler 1979b, Gross 1989]
Reaction and mechanism in Sus scrofa: CMP-N-acetylneuraminate + glycano-(1->3)-(N-acetyl-alpha-D-galactosaminyl)-glycoprotein = CMP + glycano-[(2->6)-alpha-N-acetylneuraminyl]-(N-acetyl-D-galactosaminyl)-glycoprotein (mechanism) [Sadler 1979a]
Natural substrates and products in Sus scrofa: CMP-N-acetylneuraminate + glycano-1,3-(N-acetyl-alpha-D-galactosaminyl)-glycoprotein -> CMP + glycano-(2,6-alpha-N-acetylneuraminyl)-(N-acetyl-D-galactosaminyl)-glycoprotein (involved in biosynthesis of O-linked oligosaccharide chains of glycoproteins) [Sadler 1979a, Sadler 1979b]; CMP-N-acetylneuraminate + glycano-1,3-(N-acetyl-alpha-D-galactosaminyl)-glycoprotein -> CMP + glycano-(2,6-alpha-N-acetylneuraminyl)-(N-acetyl-D-galactosaminyl)-glycoprotein (the relative preference of enzyme for a monosaccharide versus a substituted GalNAc may play a role in regulation of chain length during mucin synthesis) [Sherblom 1983]; CMP-N-acetylneuraminate + glycano-1,3-(N-acetyl-alpha-D-galactosaminyl)-glycoprotein -> CMP + glycano-(2,6-alpha-N-acetylneuraminyl)-(N-acetyl-D-galactosaminyl)-glycoprotein (one of the last steps of the biosynthesis of oligosaccharides of glycoproteins) [Higa 1985]
Substrates and products in Sus scrofa: CMP-N-acetylneuraminate + antifreeze glycoprotein -> ? (antifreeze glycoprotein 8, best acceptor) [Sadler 1979a]; CMP-N-acetylneuraminate + asialo-fetuin -> CMP + fetuin (good substrate) [Sadler 1979a]; CMP-N-acetylneuraminate + R-1,3-(N-acetyl-alpha-D-galactosaminyl)-glycoprotein -> CMP + R-(2,6-alpha-N-acetylneuraminyl)-(N-acetyl-D-galactosaminyl)-glycoprotein (acceptor substrate specificity) [Sadler 1979a]; CMP-N-acetylneuraminate + R-1,3-(N-acetyl-alpha-D-galactosaminyl)-glycoprotein -> CMP + R-(2,6-alpha-N-acetylneuraminyl)-(N-acetyl-D-galactosaminyl)-glycoprotein (antifreeze glycoprotein is the best substrate) [Sadler 1979a]; CMP-N-acetylneuraminate + R-1,3-(N-acetyl-alpha-D-galactosaminyl)-glycoprotein -> CMP + R-(2,6-alpha-N-acetylneuraminyl)-(N-acetyl-D-galactosaminyl)-glycoprotein (R: H or a beta-galactoside) [Sadler 1979a]; CMP-N-acetylneuraminate + R-1,3-(N-acetyl-alpha-D-galactosaminyl)-glycoprotein -> CMP + R-(2,6-alpha-N-acetylneuraminyl)-(N-acetyl-D-galactosaminyl)-glycoprotein (asialo-fetuin) [Sadler 1979a, Sherblom 1983, Gross 1989]; CMP-N-acetylneuraminate + R-1,3-(N-acetyl-alpha-D-galactosaminyl)-glycoprotein -> CMP + R-(2,6-alpha-N-acetylneuraminyl)-(N-acetyl-D-galactosaminyl)-glycoprotein (specific for alpha-N-acetylgalactosamine attached through alpha-glycosidic linkage to threonine or serine in polypeptide chain) [Sadler 1979a]; CMP-N-acetylneuraminate + R-1,3-(N-acetyl-alpha-D-galactosaminyl)-glycoprotein -> CMP + R-(2,6-alpha-N-acetylneuraminyl)-(N-acetyl-D-galactosaminyl)-glycoprotein (porcine submaxillary asialo-mucin) [Sadler 1979a]; CMP-N-acetylneuraminate + R-1,3-(N-acetyl-alpha-D-galactosaminyl)-glycoprotein -> CMP + R-(2,6-alpha-N-acetylneuraminyl)-(N-acetyl-D-galactosaminyl)-glycoprotein (antifreeze glycoprotein) [Sadler 1979a, Higa 1985, Gross 1989]; CMP-N-acetylneuraminate + R-1,3-(N-acetyl-alpha-D-galactosaminyl)-glycoprotein -> CMP + R-(2,6-alpha-N-acetylneuraminyl)-(N-acetyl-D-galactosaminyl)-glycoprotein (ovine submaxillary asialo-mucin, with simple O-linked GalNAcalpha-Thr/Ser) [Sadler 1979a, Sherblom 1983, Higa 1985]; CMP-N-acetylneuraminate + submaxillary asialo-mucin -> CMP + submaxillary mucin (ovine and porcine submaxillary asialo-mucin are good acceptors; product: linkage formed is NeuAc(2-6)GalNAcalpha(1-)O-Thr/Ser) [Sadler 1979a]; no acceptors: glycoproteins with Asn-linked oligosaccharides, glycosides, mono- and oligosaccharides [Sadler 1979a]; CMP-N-acetylneuraminate + asialo-fetuin -> CMP + fetuin (formation of Galbeta(1-3)(NeuAcalpha(2-6))GalNAc) [Sherblom 1983]
Substrates and products in Sus scrofa: CMP-N-acetylneuraminate + R-1,3-(N-acetyl-alpha-D-galactosaminyl)-glycoprotein -> CMP + R-(2,6-alpha-N-acetylneuraminyl)-(N-acetyl-D-galactosaminyl)-glycoprotein (preference of enzyme for a monosaccharide versus a disaccharide acceptor) [Sherblom 1983]; CMP-N-acetylneuraminate + submaxillary asialo-mucin -> CMP + submaxillary mucin (ovine submaxillary asialo-mucin; product: formation of NeuAcalpha(2-6)GalNAc) [Sherblom 1983]; no acceptor: lactose [Sherblom 1983]; CMP-9-O-acetyl-N-acetylneuraminate + R-1,3-(N-acetyl-alpha-D-galactosaminyl)-glycoprotein -> CMP + R-(2,6-9-O-acetyl-N-acetylneuraminyl)-(N-acetyl-D-galactosaminyl)-glycoprotein (poor donor, 10% as effective as CMP-N-acetylneuraminate) [Higa 1985]; CMP-N-acetylneuraminate + antifreeze glycoprotein -> ? [Higa 1985]; CMP-N-acetylneuraminate + R-1,3-(N-acetyl-alpha-D-galactosaminyl)-glycoprotein -> CMP + R-(2,6-alpha-N-acetylneuraminyl)-(N-acetyl-D-galactosaminyl)-glycoprotein (CMP-N-glycolylneuraminate has the same efficiency as CMP-N-acetylneuraminate, CMP-9-O-acetyl-N-acetylneuraminate has much lower efficiency than CMP-N-acetylneuraminate) [Higa 1985]; CMP-N-acetylneuraminate + R-1,3-(N-acetyl-alpha-D-galactosaminyl)-glycoprotein -> CMP + R-(2,6-alpha-N-acetylneuraminyl)-(N-acetyl-D-galactosaminyl)-glycoprotein (CMP-N-glycolylneuraminate can replace CMP-N-acetylneuraminate) [Higa 1985]; CMP-N-acetylneuraminate + submaxillary asialo-mucin -> CMP + submaxillary mucin (ovine submaxillary asialo-mucin, with simple O-linked GalNAcalpha-Thr/Ser; product: linkage formed is NeuAc(2-6)GalNAcalpha(1-)O-Thr/Ser) [Higa 1985]; CMP-N-glycolylneuraminate + R-1,3-(N-acetyl-alpha-D-galactosaminyl)-glycoprotein -> CMP + R-(2,6-alpha-N-glycolylneuraminyl)-(N-acetyl-D-galactosaminyl)-glycoprotein (CMP-N-glycolylneuraminate can replace CMP-N-acetylneuraminate with the same efficiency) [Higa 1985]; CMP-N-acetylneuraminate + R-1,3-(N-acetyl-alpha-D-galactosaminyl)-glycoprotein -> CMP + R-(2,6-alpha-N-acetylneuraminyl)-(N-acetyl-D-galactosaminyl)-glycoprotein [Sadler 1979b]; CMP-9-acetamidoneuraminate + R-1,3-(N-acetyl-alpha-D-galactosaminyl)-glycoprotein -> CMP + R-(2,6-9-acetamidoneuraminyl)-(N-acetyl-D-galactosaminyl)-glycoprotein (less effective than CMP-N-acetylneuraminate) [Gross 1989]; CMP-9-aminoacetylneuraminate + R-1,3-(N-acetyl-alpha-D-galactosaminyl)-glycoprotein -> CMP + R-(2,6-9-aminoacetylneuraminyl)-(N-acetyl-D-galactosaminyl)-glycoprotein (CMP-9-aminoacetylneuraminate can replace CMP-N-acetylneuraminate only with asialofetuin as acceptor) [Gross 1989]
Substrates and products in Sus scrofa: CMP-9-azido-N-acetylneuraminate + R-1,3-(N-acetyl-alpha-D-galactosaminyl)-glycoprotein -> CMP + R-(2,6-9-azido-N-acetylneuraminyl)-(N-acetyl-D-galactosaminyl)-glycoprotein (CMP-9-azido-N-acetylneuraminate can replace CMP-N-acetylneuraminate with asialofetuin or antifreeze glycoprotein as acceptor) [Gross 1989]; CMP-9-benzamidoneuraminate + R-1,3-(N-acetyl-alpha-D-galactosaminyl)-glycoprotein -> CMP + R-(2,6-9-benzamidoneuraminyl)-(N-acetyl-D-galactosaminyl)-glycoprotein (less effective than CMP-N-acetylneuraminate) [Gross 1989]; CMP-9-hexanoylamidoneuraminate + R-1,3-(N-acetyl-alpha-D-galactosaminyl)-glycoprotein -> CMP + R-(2,6-9-hexanoylamidoneuraminyl)-(N-acetyl-D-galactosaminyl)-glycoprotein (less effective than CMP-N-acetylneuraminate) [Gross 1989]; CMP-N-acetylneuraminate + R-1,3-(N-acetyl-alpha-D-galactosaminyl)-glycoprotein -> CMP + R-(2,6-alpha-N-acetylneuraminyl)-(N-acetyl-D-galactosaminyl)-glycoprotein (transfers sialic acid to the core region of O-linked glycans) [Gross 1989]; CMP-N-acetylneuraminate + R-1,3-(N-acetyl-alpha-D-galactosaminyl)-glycoprotein -> CMP + R-(2,6-alpha-N-acetylneuraminyl)-(N-acetyl-D-galactosaminyl)-glycoprotein (CMP-9-acetamidoneuraminate, CMP-9-benzamidoneuraminate and CMP-9-hexanoylamidoneuraminate are less effective, CMP-9-azido-N-acetylneuraminate can replace CMP-N-acetylneuraminate with asialofetuin or antifreeze glycoprotein as acceptor, CMP-9-aminoacetylneuraminate only with asialofetuin as acceptor) [Gross 1989]; no donor: CMP-9-amino-acetylneuraminate [Gross 1989]
Metals and ions in Sus scrofa: no metal ion requirement, e.g. Mn2+, Mg2+ or Zn2+ [Sadler 1979a]
Inhibitors (-) in Sus scrofa: Antifreeze glycoprotein (competitive to ovine submaxillary asialo-mucin, non-competitive to CMP-NeuAc) [Sadler 1979a]; CTP (competitive to CMP-NeuAc) [Sadler 1979a]; not inhibited by EDTA; not inhibited by Mg2+; not inhibited by Zn2+, Mn2+ [Sadler 1979a]; Triton X-100 (above critical micelle concentration of 0.016%, 15% inhibition, reversible) [Sadler 1979a]; CDP (less effective than CTP) [Sadler 1979b]; CMP (less effective than CTP) [Sadler 1979b]; CTP (strong) [Sadler 1979b]
Ki in Sus scrofa: 0.92 mM for Antifreeze glycoprotein (pH 6.5, 37°C) [Sadler 1979a]
KM in Sus scrofa: 0.52 mM for CMP-N-acetylneuraminate (pH 6.5, 37°C, antifreeze glycoprotein 8 as acceptor) [Sadler 1979a]; 0.66 mM for CMP-N-acetylneuraminate (pH 6.5, 37°C, ovine submaxillary asialo-mucin as acceptor) [Sadler 1979a]; 1.02 mM for Antifreeze glycoprotein (antifreeze glycoprotein 8, pH 6.5, 37°C) [Sadler 1979a]; 2.93 mM for submaxillary asialo-mucin (ovine, pH 6.5, 37°C) [Sadler 1979a]; 2.8 mM for CMP-N-acetylneuraminate [Sherblom 1983]; 0.1 mM for CMP-9-O-acetyl-N-acetylneuraminate (37°C) [Higa 1985]; 0.27 mM for CMP-N-acetylneuraminate (37°C) [Higa 1985]; 0.52 mM for CMP-N-glycolylneuraminate (37°C) [Higa 1985]
Specific activity in Sus scrofa: 44.6 µmol/min/mg [Sadler 1979a]; 0.0003-0.005 µmol/min/mg (crude extract, acceptor asialo-fetuin, pH 7.1, 37°C) [Sherblom 1983]
Localisation in Sus scrofa: membrane [Sadler 1979a, Sadler 1979b]
Source tissue in Sus scrofa: submaxillary gland [Sadler 1979a, Sherblom 1983, Higa 1985, Sadler 1979b, Gross 1989]
Subunits in Sus scrofa: x * 160000, enzyme consists of several electrophoretic forms, 160 kDa: largest one, SDS-PAGE [Sadler 1979a]
Molecular weight in Sus scrofa: 100000-172000 Da (enzyme exists in several active molecular weight forms from 100000-172000, gel filtration or PAGE) [Sadler 1979a]; 160000 Da (x * 160000, enzyme consists of several electrophoretic forms, 160 kDa: largest one, SDS-PAGE) [Sadler 1979a]
pH optimum in Sus scrofa: 5.9 (acceptor: asialo-fetuin) [Sherblom 1983]; 6-6.5 [Sadler 1979b]
Temperature optimum in Sus scrofa: 37 °C (assay at) [Sadler 1979a, Sherblom 1983, Higa 1985]
pH stability in Sus scrofa: 6-6.5 (maximal stability) [Sadler 1979b]
Stability in Sus scrofa: 50 mM NaCl stabilizes during purification [Sadler 1979a]; glycerol, 50% w/v, stabilizes during storage [Sadler 1979a]
Storage in Sus scrofa: 4°C, partially purified, at least 6 months [Sadler 1979b]
Purification in Sus scrofa: solubilized with Triton X-100, CDP-agarose affinity chromatography, 117000fold [Sadler 1979a]; partial [Sadler 1979b]

Protein in Ovis aries: studied in [Sherblom 1983, Bergh 1982, Carlson 1973]
Natural substrates and products in Ovis aries: CMP-N-acetylneuraminate + glycano-1,3-(N-acetyl-alpha-D-galactosaminyl)-glycoprotein -> CMP + glycano-(2,6-alpha-N-acetylneuraminyl)-(N-acetyl-D-galactosaminyl)-glycoprotein (the relative preference of enzyme for a monosaccharide versus a substituted GalNAc may play a role in regulation of chain length during mucin synthesis) [Sherblom 1983]; CMP-N-acetylneuraminate + glycano-1,3-(N-acetyl-alpha-D-galactosaminyl)-glycoprotein -> CMP + glycano-(2,6-alpha-N-acetylneuraminyl)-(N-acetyl-D-galactosaminyl)-glycoprotein (involved in the sialylation of submaxillary gland mucin in vivo) [Bergh 1982]; CMP-N-acetylneuraminate + glycano-1,3-(N-acetyl-alpha-D-galactosaminyl)-glycoprotein -> CMP + glycano-(2,6-alpha-N-acetylneuraminyl)-(N-acetyl-D-galactosaminyl)-glycoprotein (last step in the synthesis of ovine submaxillary mucin, catalyzes the chain-terminating process in oligosaccharide synthesis of glycoproteins, may well be involved in the process of secretion) [Carlson 1973]
Substrates and products in Ovis aries: CMP-N-acetylneuraminate + asialo-fetuin -> CMP + fetuin (formation of Galbeta(1-3)(NeuAcalpha(2-6))GalNAc) [Sherblom 1983]; CMP-N-acetylneuraminate + R-1,3-(N-acetyl-alpha-D-galactosaminyl)-glycoprotein -> CMP + R-(2,6-alpha-N-acetylneuraminyl)-(N-acetyl-D-galactosaminyl)-glycoprotein (preference of enzyme for a monosaccharide versus a disaccharide acceptor) [Sherblom 1983]; CMP-N-acetylneuraminate + R-1,3-(N-acetyl-alpha-D-galactosaminyl)-glycoprotein -> CMP + R-(2,6-alpha-N-acetylneuraminyl)-(N-acetyl-D-galactosaminyl)-glycoprotein (asialo-fetuin) [Sherblom 1983]; CMP-N-acetylneuraminate + R-1,3-(N-acetyl-alpha-D-galactosaminyl)-glycoprotein -> CMP + R-(2,6-alpha-N-acetylneuraminyl)-(N-acetyl-D-galactosaminyl)-glycoprotein (ovine submaxillary asialo-mucin, with simple O-linked GalNAcalpha-Thr/Ser) [Sherblom 1983]; CMP-N-acetylneuraminate + submaxillary asialo-mucin -> CMP + submaxillary mucin (ovine submaxillary asialo-mucin; product: formation of NeuAcalpha(2-6)GalNAc) [Sherblom 1983]; no acceptor: lactose [Sherblom 1983, Carlson 1973]; CMP-N-acetylneuraminate + Galbeta(1-3)GalNAc-R -> CMP + Galbeta(1-3)(NeuAcalpha(2-6))GalNAc-R (R: protein, but not p-nitrophenol) [Bergh 1982]; CMP-N-acetylneuraminate + GalNAc-R -> CMP + NeuAcalpha(2-6)GalNAc-R (R: protein) [Bergh 1982]; CMP-N-acetylneuraminate + R-1,3-(N-acetyl-alpha-D-galactosaminyl)-glycoprotein -> CMP + R-(2,6-alpha-N-acetylneuraminyl)-(N-acetyl-D-galactosaminyl)-glycoprotein (mucin-type acceptors) [Bergh 1982]; CMP-N-acetylneuraminate + submaxillary asialo-mucin -> CMP + submaxillary mucin (ovine submaxillary asialo-mucin) [Bergh 1982]; no acceptor: beta-galactosyl-1,3-N-acetyl-D-galactosaminyl-p-nitrophenol [Bergh 1982]; CMP-N-acetylneuraminate + asialo-fetuin -> CMP + fetuin [Carlson 1973]; CMP-N-acetylneuraminate + asialo-milk glycopeptide -> CMP + milk glycopeptide [Carlson 1973]; CMP-N-acetylneuraminate + erythrocyte hemagglutination inhibitor -> ? [Carlson 1973]; CMP-N-acetylneuraminate + native fetuin -> ? [Carlson 1973]; CMP-N-acetylneuraminate + R-1,3-(N-acetyl-alpha-D-galactosaminyl)-glycoprotein => CMP + R-(2,6-alpha-N-acetylneuraminyl)-(N-acetyl-D-galactosaminyl)-glycoprotein (erythrocyte hemagglutination inhibitor, milk glycopeptide) [Carlson 1973]; CMP-N-acetylneuraminate + R-1,3-(N-acetyl-alpha-D-galactosaminyl)-glycoprotein => CMP + R-(2,6-alpha-N-acetylneuraminyl)-(N-acetyl-D-galactosaminyl)-glycoprotein (CMP-N-glycolylneuraminate can replace CMP-N-acetylneuraminate) [Carlson 1973]
Substrates and products in Ovis aries: CMP-N-acetylneuraminate + R-1,3-(N-acetyl-alpha-D-galactosaminyl)-glycoprotein => CMP + R-(2,6-alpha-N-acetylneuraminyl)-(N-acetyl-D-galactosaminyl)-glycoprotein (asialo-fetuin) [Carlson 1973]; CMP-N-acetylneuraminate + R-1,3-(N-acetyl-alpha-D-galactosaminyl)-glycoprotein => CMP + R-(2,6-alpha-N-acetylneuraminyl)-(N-acetyl-D-galactosaminyl)-glycoprotein (bovine submaxillary asialo-mucin) [Carlson 1973]; CMP-N-acetylneuraminate + R-1,3-(N-acetyl-alpha-D-galactosaminyl)-glycoprotein => CMP + R-(2,6-alpha-N-acetylneuraminyl)-(N-acetyl-D-galactosaminyl)-glycoprotein (specific for alpha-N-acetylgalactosamine attached through alpha-glycosidic linkage to threonine or serine in polypeptide chain) [Carlson 1973]; CMP-N-acetylneuraminate + R-1,3-(N-acetyl-alpha-D-galactosaminyl)-glycoprotein => CMP + R-(2,6-alpha-N-acetylneuraminyl)-(N-acetyl-D-galactosaminyl)-glycoprotein (porcine submaxillary asialo-mucin) [Carlson 1973]; CMP-N-acetylneuraminate + R-1,3-(N-acetyl-alpha-D-galactosaminyl)-glycoprotein => CMP + R-(2,6-alpha-N-acetylneuraminyl)-(N-acetyl-D-galactosaminyl)-glycoprotein (native submaxillary mucin, less effective than asialo-mucin) [Carlson 1973]; CMP-N-acetylneuraminate + R-1,3-(N-acetyl-alpha-D-galactosaminyl)-glycoprotein => CMP + R-(2,6-alpha-N-acetylneuraminyl)-(N-acetyl-D-galactosaminyl)-glycoprotein (native fetuin) [Carlson 1973]; CMP-N-acetylneuraminate + R-1,3-(N-acetyl-alpha-D-galactosaminyl)-glycoprotein => CMP + R-(2,6-alpha-N-acetylneuraminyl)-(N-acetyl-D-galactosaminyl)-glycoprotein (ovine submaxillary asialo-mucin, with simple O-linked GalNAcalpha-Thr/Ser) [Carlson 1973]; CMP-N-acetylneuraminate + submaxillary asialo-mucin => CMP + submaxillary mucin (bovine submaxillary asialo-mucin; product: linkage formed is NeuAc(2-6)GalNAcalpha(1-)O-Thr/Ser) [Carlson 1973]; CMP-N-acetylneuraminate + submaxillary asialo-mucin => CMP + submaxillary mucin (porcine submaxillary asialo-mucin; product: linkage formed is NeuAc(2-6)GalNAcalpha(1-)O-Thr/Ser) [Carlson 1973]; CMP-N-acetylneuraminate + submaxillary asialo-mucin => CMP + submaxillary mucin (ovine submaxillary asialo-mucin is the most effective acceptor; product: linkage formed is NeuAc(2-6)GalNAcalpha(1-)O-Thr/Ser) [Carlson 1973]; CMP-N-glycolylneuraminate + R-1,3-(N-acetyl-alpha-D-galactosaminyl)-glycoprotein -> CMP + R-(2,6-alpha-N-glycolylneuraminyl)-(N-acetyl-D-galactosaminyl)-glycoprotein [Carlson 1973]; no acceptors: asialo-collacalia mucoid, asialo-proteose peptone, asialo-prothrombin, asialo-thyroglobulin, asialo-transferrin, asialo-chondromucoprotein fractions from cartilage, human blood group substance A or B, various sugars [Carlson 1973]
Metals and ions in Ovis aries: no divalent metal cation requirement [Carlson 1973]
Inhibitors (-) in Ovis aries: Ca2+ (CaCl2, at 0.004 M: 30% inhibition, at 0.016 M: 60% inhibition) [Carlson 1973]; not inhibited by EDTA; not inhibited by Mg2+; not inhibited by native ovine submaxillary mucin [Carlson 1973]
KM in Ovis aries: 1.1 mM for CMP-N-acetylneuraminate [Sherblom 1983]; 0.57 mM for CMP-N-acetylneuraminate (37°C) [Carlson 1973]; 1.9 mM for submaxillary asialo-mucin (ovine, calculated in terms of N-acetylgalactosamine acceptor sites, 37°C) [Carlson 1973]
Specific activity in Ovis aries: 0.0003-0.005 µmol/min/mg (crude extract, acceptor asialo-fetuin, pH 7.1, 37°C) [Sherblom 1983]; 0.00435 µmol/min/mg [Carlson 1973]
Localisation in Ovis aries: microsome [Bergh 1982]
Source tissue in Ovis aries: submaxillary gland [Sherblom 1983, Bergh 1982, Carlson 1973]
pH optimum in Ovis aries: 7.1 (acceptor: asialo-fetuin) [Sherblom 1983]; 6-6.1 (with cacodylate-acetate buffer) [Carlson 1973]
Temperature optimum in Ovis aries: 37 °C (assay at) [Sherblom 1983, Bergh 1982, Carlson 1973]
Storage in Ovis aries: frozen, crude preparation, at least 2 months, stable [Carlson 1973]
Purification in Ovis aries: partial, 44fold [Carlson 1973]

References:
[Sadler 1979a] Sadler, J.E.; Rearick, J.I.; Hill, R.L. Purification to homogeneity and enzymatic characterization of an alpha-N-acetylgalactosaminide alpha 2 leads to 6 sialyltransferase from porcine submaxillary glands (1979), J. Biol. Chem., 254, 5934-5941.
[Sherblom 1983] Sherblom, A.P.; Bourassa, C.R. Specificity of submaxillary gland sialyltransferases (1983), Biochim. Biophys. Acta, 761, 94-102.
[Higa 1985] Higa, H.H.; Paulson, J.C. Sialylation of glycoprotein oligosaccharides with N-acetyl-, N-glycolyl-, and N-O-diacetylneuraminic acids (1985), J. Biol. Chem., 260, 8838-8849.
[Sadler 1979b] Sadler, J.E.; Rearick, J.I.; Paulson, J.C.; Hill, R.L. Purification to homogeneity of a beta-galactoside alpha2 leads to 3 sialyltransferase and partial purification of an alpha-N-acetylgalactosaminide alpha2 leads to 6 sialyltransferase from porcine submaxillary glands (1979), J. Biol. Chem., 254, 4434-4443.
[Bergh 1982] Bergh, M.L.E.; Koppen, P.L.; Van den Eijnden, D.H. Specificity of ovine submaxillary-gland sialyltransferases. Application of high-pressure liquid chromatography in the identification of sialo-oligosaccharide products (1982), Biochem. J., 201, 411-415.
[Gross 1989] Gross, H.J.; Rose, U.; Krause, J.M.; Paulson, J.C.; Schmid, K.; Feeney, R.E.; Brossmer, R. Transfer of synthetic sialic acid analogues to N- and O-linked glycoprotein glycans using four different mammalian sialyltransferases (1989), Biochemistry, 28, 7386-7392.
[Carlson 1973] Carlson, D.M.; McGuire, E.J.; Jourdian, G.W.; Roseman, S. The sialic acids. XVI. Isolation of a mucin sialyltransferase from sheep submaxillary gland (1973), J. Biol. Chem., 248, 5763-5773.
[Sotiropoulou 2002] Sotiropoulou, G.; Kono, M.; Anisowicz, A.; Stenman, G.; Tsuji, S.; Sager, R. Identification and functional characterization of a human GalNAc alpha2,6-sialyltransferase with altered expression in breast cancer (2002), Mol. Med., 8, 42-55.
[Julien 2001] Julien, S.; Krzewinski-Recchi, M.A.; Harduin-Lepers, A.; Gouyer, V.; Huet, G.; Le Bourhis, X.; Delannoy, P. Expression of sialyl-Tn antigen in breast cancer cells transfected with the human CMP-Neu5Ac:GalNAc alpha2,6-sialyltransferase (ST6GalNac I) cDNA (2001), Glycoconjugate J., 18, 883-893.
[Marcos 2003] Marcos, N.T.; Cruz, A.; Silva, F.; Almeida, R.; David, L.; Mandel, U.; Clausen, H.; von Mensdorff-Pouilly, S.; Reis, C.A. Polypeptide GalNAc-transferases, ST6GalNAc-transferase I, and ST3Gal-transferase I expression in gastric carcinoma cell lines (2003), J. Histochem. Cytochem., 51, 761-771.
[Marcos 2004] Marcos, N.T.; Pinho, S.; Grandela, C.; Cruz, A.; Samyn-Petit, B.; Harduin-Lepers, A.; Almeida, R.; Silva, F.; Morais, V.; Costa, J.; Kihlberg, J.; Clausen, H.; Reis, C.A. Role of the human ST6GalNAc-I and ST6GalNAc-II in the synthesis of the cancer-associated sialyl-Tn antigen (2004), Cancer Res., 64, 7050-7057.
[Julien 2006] Julien, S.; Adriaenssens, E.; Ottenberg, K.; Furlan, A.; Courtand, G.; Vercoutter-Edouart, A.S.; Hanisch, F.G.; Delannoy, P.; Le Bourhis, X. ST6GalNAc I expression in MDA-MB-231 breast cancer cells greatly modifies their O-glycosylation pattern and enhances their tumourigenicity (2006), Glycobiology, 16, 54-64.
[Stuchlova Horynova 2015] Stuchlova Horynova, M.; Vrablikova, A.; Stewart, T.J.; Takahashi, K.; Czernekova, L.; Yamada, K.; Suzuki, H.; Julian, B.A.; Renfrow, M.B.; Novak, J.; Raska, M. N-acetylgalactosaminide alpha2,6-sialyltransferase II is a candidate enzyme for sialylation of galactose-deficient IgA1, the key autoantigen in IgA nephropathy (2015), Nephrol. Dial. Transplant., 30, 234-238.
[Chinoy 2019] Chinoy, Z.S.; Bodineau, C.; Favre, C.; Moremen, K.W.; Duran, R.V.; Friscourt, F. Selective engineering of linkage-specific alpha2,6-N-linked sialoproteins using sydnone-modified sialic acid bioorthogonal reporters (2019), Angew. Chem. Int. Ed. Engl., 58, 4281-4285 .